EC 2.1.1.395: 7'-O-demethylcephaeline methyltransferase

Class: Transferases (EC 2.-.-.-) > Transferring one-carbon groups (EC 2.1.-.-) > Methyltransferases (EC 2.1.1.-)
Reaction catalysed:
- 7'-O-demethylcephaeline + S-adenosyl-L-methionine = cephaeline + S-adenosyl-L-homocysteine + H(+)
Rhea reactions: 7'-O-demethylcephaeline + S-adenosyl-L-methionine = cephaeline + S-adenosyl-L-homocysteine + H(+) (RHEA:80555)
Comments:
- This activity is the penultimate step in the bionsynthesis of the alkaloid emetine.
- It is catalyzed by two enzymes isolated from the roots of the tropical plant Carapichea ipecacuanha, IpeOMT2 and CiOMT1.
- The latter also catalyzes the activity of EC 2.1.1.396, but with much lower activity.
Pathways recorded on its proteins:
- Alkaloid biosynthesis (2)

Swiss-Prot proteins (2 in 1 organisms):
- Carapichea ipecacuanha (Ipecac) (Callicocca ipecacuanha): OMT (E7FL15), OMT2 (D3KY99)
